Causal activity model. Organism: Mus musculus.

1. activity of Higd2a [direct assay: PMID 32085461]
   occurs in: mitochondrion [PMID 32085461]

2. activity of Higd2a [direct assay: PMID 32085461]
   occurs in: nucleus [PMID 32085461]

3. activity of Higd2a [direct assay: PMID 32085461]
   is causally upstream of or within response to quercetin [direct assay: PMID 32085461]

Gene products: Higd2a

Model: Higd2a mouse PMID:32085461